A (Shaker) (TC 1.A.1.2)
Organism: Homo sapiens
Source: UniProt family, subfamily

Members (8):
KCNA1, KCNA10, KCNA2, KCNA3, KCNA4, KCNA5, KCNA6, KCNA7